T-box(Met) regulon
Lactococcus lactis subsp. cremoris SK11, RegPrecise 3

Biological process: Amino acid metabolism
Effector: Met-tRNA
Regulator family: RF00230
Regulog: T-box(Met) - Streptococcaceae
Regulator type: RNA regulatory element
Size: 10 genes in 1 operons
Method: comparative genomics reconstruction; positions are relative to the first gene's start codon

Regulated operons:
- metQ-metQ-metQ-LACR_0363-metQ-metN-metP-mtsA-mtsB-mtsC. Element: TAAAAGCGGTCGAGT... at -372 (score 73.7). Genes: metQ (LACR_0360): Methionine ABC transporter substrate-binding protein; metQ (LACR_0361): Methionine ABC transporter substrate-binding protein; metQ (LACR_0362): Methionine ABC transporter substrate-binding protein; LACR_0363: 2,3-butanediol dehydrogenase, S-alcohol forming, (R)-acetoin-specific (EC 1.1.1.4) / Acetoin (diacetyl) reductase (EC 1.1.1.5); metQ (LACR_0364): Methionine ABC transporter substrate-binding protein; metN (LACR_0365): Methionine ABC transporter ATP-binding protein; metP (LACR_0366): Methionine ABC transporter permease protein; mtsA (LACR_0367): Substrate-specific component MtsA of methionine-regulated ECF transporter; mtsB (LACR_0368): Duplicated ATPase component MtsB of energizing module of methionine-regulated ECF transporter; mtsC (LACR_0369): Transmembrane component MtsC of energizing module of methionine-regulated ECF transporter.
